# The Maintenance of Mitochondrial Morphology (MMM) Family (TC 9.A.58)

Transporter Classification Database family. Class 9: Incompletely Characterized Transport Systems; subclass 9.A: Recognized transporters of unknown biochemical mechanism. 1 transport systems.

9.A.58.1.1  The TULIP complex is a major mediator of lipid sensing and transport in eukaryotes (Alva and Lupas 2016). Component of the ERMES/MDM complex, which serves as a molecular tether to connect the endoplasmic reticulum and mitochondria include MMM1, MMM2 (MDM34), MDM10 and MDM12. This complex is involved in the control of mitochondrial shape and protein biogenesis and may function in phospholipid exchange. MDM34 (MMM2) is required for the interaction of the ER-resident membrane protein MMM1 and the outer mitochondrial membrane-resident beta-barrel protein MDM10. MDM12 is required for the interaction of MMM1 and the outer mitochondrial membrane-resident beta-barrel protein MDM10. The MDM12-MMM1 subcomplex functions in the major beta-barrel assembly pathway that is responsible for biogenesis of all mitochondrial outer membrane beta-barrel proteins, and acts in a late step after the SAM complex (TC# 1.B.33). The MDM10-MDM12-MMM1 subcomplex further acts in the TOM40-specific pathway (TC# 1.B.8) after the action of the MDM12-MMM1 complex (Meisinger et al. 2007). Discrete sites of close apposition between ER and mitochondria may facilitate interorganelle calcium and phospholipid exchange (Kornmann et al. 2009). See family description for more details and additional references.
Example: The TULIP complex of Sacharomyces cerevisiae MMM1, 426 aas and 2 TMSs. May contain C2 Ca2+-binding domains homologous to protein with TC# 9.A.57.1.3) MMM2 (MDM34), 459 aas and 0 TMSs MDM10, 493 aas and 0 TMSs MDM12, 271 aas and 0, 1, or 2 TMSs
Substrates: lipid
Proteins: MMM1 (P41800) - Maintenance of mitochondrial morphology protein 1 - Saccharomyces cerevisiae (strain ATCC 204508 / S288c) (Baker's yeast) - 1 TMS; MDM34 (P53083) - Mitochondrial distribution and morphology protein 34 - Saccharomyces cerevisiae (strain ATCC 204508 / S288c) (Baker's yeast) - Mitochondrion outer membrane / Multi-pass membrane protein; MDM10 (P18409) - Mitochondrial distribution and morphology protein 10 - Saccharomyces cerevisiae (strain ATCC 204508 / S288c) (Baker's yeast) - Mitochondrion outer membrane / Multi-pass membrane protein; MDM12 (Q92328) - Mitochondrial distribution and morphology protein 12 - Saccharomyces cerevisiae (strain ATCC 204508 / S288c) (Baker's yeast) - Mitochondrion outer membrane / Peripheral membrane protein / Cytoplasmic side
Structures: 5GYD, 5GYK, 5YK7
PMIDs: 8089171, 7941740, 7731988, 2253888, 8458570, 9628893, 12454062, 13679517, 12891361, 14562106, 14685243, 15239954, 16760475, 16407407, 17410204, 19556461
Pfam: PF12519